FMN - Enterobacteriales
Enterobacteriales, RegPrecise 3

Biological process: Riboflavin biosynthesis
Effector: Flavin mononucleotide
Regulator family: RF00050
Regulator type: RNA regulatory element
Genomes: Salmonella typhimurium LT2 (1 genes); Yersinia pestis KIM (1 genes); Erwinia carotovora subsp. atroseptica SCRI1043 (1 genes); Photorhabdus luminescens subsp. laumondii TTO1 (1 genes); Klebsiella pneumoniae subsp. pneumoniae MGH 78578 (1 genes); Citrobacter koseri ATCC BAA-895 (1 genes); Serratia proteamaculans 568 (1 genes); Enterobacter sp. 638 (1 genes); Edwardsiella tarda EIB202 (1 genes); Escherichia coli str. K-12 substr. MG1655 (1 genes); Proteus mirabilis HI4320 (1 genes); Erwinia amylovora ATCC 49946 (1 genes)

Regulated gene orthologs, most conserved first:
- ribB (3,4-dihydroxy-2-butanone 4-phosphate synthase): 12 of 12 genomes (STM3195, y3520, ECA0899, plu3963, KPN_03454, CKO_04434, Spro_4286, Ent638_3453, ETAE_0472, b3041, PMI2353, EAM_2992)
